2-tert-butyl-9-fluoro-3,6-dihydro-7H-benz(h)imidazo(4,5-f)isoquinoline-7-one
Mus musculus, Comparative Toxicogenomics Database, MeSH C524063

Interactions in context:
- 2-tert-butyl-9-fluoro-3,6-dihydro-7H-benz(h)imidazo(4,5-f)isoquinoline-7-one inhibits the reaction [IL4 protein results in increased expression of and results in increased secretion of CCL11 protein] (PMID 25111027)
- 2-tert-butyl-9-fluoro-3,6-dihydro-7H-benz(h)imidazo(4,5-f)isoquinoline-7-one promotes the reaction [ERN1 protein binds to ERN1 protein] (PMID 25164867)
- 2-tert-butyl-9-fluoro-3,6-dihydro-7H-benz(h)imidazo(4,5-f)isoquinoline-7-one results in increased activity of and results in decreased phosphorylation of ERN1 protein (PMID 25164867)
